Curated chemical-gene interactions, Comparative Toxicogenomics Database
Organism: Homo sapiens

Interactions in context:
- BCHE gene mutant form inhibits the reaction [BCHE protein results in increased degradation of the compound] (PMID 3367107, 3367107)

Compound: succinyldithiocholine (MeSH C009340)
